JNJ-28312141
Type: synthetic organic

Targets:
1. colony stimulating factor 1 receptor [CSF1R] (inhibitor, inhibition; pIC50 9.2; human; PMID 19887542)
2. colony stimulating factor 1 receptor [CSF1R] (inhibitor, inhibition; pKd 8.5; human; PMID 22037378)
3. fms related receptor tyrosine kinase 3 [FLT3] (inhibitor, inhibition; pIC50 7.5; human; PMID 19887542)
4. KIT proto-oncogene, receptor tyrosine kinase [KIT] (inhibitor, inhibition; pIC50 8.3; human; PMID 19887542)
5. LCK proto-oncogene, Src family tyrosine kinase [LCK] (inhibitor, inhibition; pIC50 7.1; human; PMID 19887542)
6. neurotrophic receptor tyrosine kinase 1 [NTRK1] (inhibitor, inhibition; pIC50 7.8; human; PMID 19887542)